Glycerophospholipid metabolism in Staphylococcus aureus (strain bovine RF122 / ET3-1)

Class: Membrane lipid metabolism

Member: Glycerol-3-phosphate dehydrogenase [NAD(P)+], gene gpsA (SAB1336c), UniProt Q2YY82, EC 1.1.1.94
  dihydroxyacetone phosphate + NADH + H(+) => sn-glycerol 3-phosphate + NAD(+) [RHEA:11092]
  dihydroxyacetone phosphate + NADPH + H(+) => sn-glycerol 3-phosphate + NADP(+) [RHEA:11096]
  Location: Cytoplasm
  Function: Catalyzes the reduction of the glycolytic intermediate dihydroxyacetone phosphate (DHAP) to sn-glycerol 3-phosphate (G3P), the key precursor for phospholipid synthesis.
  Evidence for the pathway: by sequence model
Member: Heptaprenylglyceryl phosphate synthase, gene pcrB (SAB1841c), UniProt Q2YU68, EC 2.5.1.n9
  sn-glycerol 1-phosphate + all-trans-heptaprenyl diphosphate = 3-heptaprenyl-sn-glycero-1-phosphate + diphosphate [RHEA:33495]
  Cofactors: Mg(2+)
  Evidence for the pathway: by sequence model
